Reactions with no subsystem in Homo sapiens (part 6 of 7)
Subsystem of Swainston2016 - Reconstruction of human metabolic network (Recon 2.2) (BioModels MODEL1603150001), a genome-scale metabolic model of Homo sapiens. It holds 849 reactions and 174 genes.

reaction | equation | compartment | EC | gene rule | PMID
OCDCAFAPMtc: octadecanoate tranport by FAT | stearate [extracellular space] → stearate [cytoplasm] | several | - | CD36 or GOT2 | 11078015, 20086080, 24653705, 9537447
PCHOLABCtc: phsophatidylcholine transport by ABCA1 | ATP(4-) [cytoplasm] + H2O [cytoplasm] + phosphatidylcholine [cytoplasm] → H+ [cytoplasm] + ADP(3-) [cytoplasm] + phosphate [cytoplasm] + phosphatidylcholine [extracellular space] | several | - | ABCA1 or ABCA3 | 16183915, 24653705
PGLYCABCte: phosphatidylglycerol transport by ABCA3 | ATP(4-) [cytoplasm] + H2O [cytoplasm] + phosphatidylglycerol(1-) [cytoplasm] → H+ [cytoplasm] + ADP(3-) [cytoplasm] + phosphate [cytoplasm] + phosphatidylglycerol(1-) [extracellular space] | several | - | ABCA3 | 15967026, 17267394, 24653705
PHEMEABCte: heme transport by ABCG2 | ATP(4-) [cytoplasm] + H2O [cytoplasm] + ferroheme b [cytoplasm] → H+ [cytoplasm] + ADP(3-) [cytoplasm] + phosphate [cytoplasm] + ferroheme b [extracellular space] | several | - | ABCG2 | 12429862, 15044468, 24653705
PSHSABCtc: phosphatidylserine transport by ABCA1 | ATP(4-) [cytoplasm] + H2O [cytoplasm] + phosphatidyl-L-serine(1-) [cytoplasm] → H+ [cytoplasm] + ADP(3-) [cytoplasm] + phosphate [cytoplasm] + phosphatidyl-L-serine(1-) [extracellular space] | several | - | ABCA1 | 16183915, 24653705
RETABCtc: vitamin transport by ABCA4 | ATP(4-) [cytoplasm] + H2O [cytoplasm] + All-trans-Retinal [extracellular space] → H+ [cytoplasm] + ADP(3-) [cytoplasm] + phosphate [cytoplasm] + All-trans-Retinal [cytoplasm] | several | - | ABCA4 | 20711710, 21510770, 24653705
SRTNENT4tc: serotonin transport by ENT4 | H+ [extracellular space] + serotonin(1+) [extracellular space] ⇌ H+ [cytoplasm] + serotonin(1+) [cytoplasm] | several | - | SLC29A4 | 16873718, 18600539, 24653705
TCHOLABCtc: bile acid transport by ABCA8 | ATP(4-) [cytoplasm] + H2O [cytoplasm] + taurocholate [extracellular space] → H+ [cytoplasm] + ADP(3-) [cytoplasm] + phosphate [cytoplasm] + taurocholate [cytoplasm] | several | - | ABCA8 | 12379217, 24653705
THMDt2r: thymidine transport in via proton symport reversible | H+ [extracellular space] + thymidine [extracellular space] ⇌ H+ [cytoplasm] + thymidine [cytoplasm] | several | - | SLC28A3 | 11032837, 12856181, 15371301, 15501974, 18600539, 24653705
URIt2r: uridine transport in via proton symport reversible | H+ [extracellular space] + uridine [extracellular space] ⇌ H+ [cytoplasm] + uridine [cytoplasm] | several | - | SLC28A3 | 11032837, 12856181, 15371301, 15501974, 18600539, 24653705
1HMDZGLUChc: uptake of 1''-OH-midazolam-glucuronide into hepatocytes | 1'-OH-midazolam-glucuronide [extracellular space] ⇌ 1'-OH-midazolam-glucuronide [cytoplasm] | several | - | - | 17498391, 25345908
1HMDGLUCitr | 1'-OH-midazolam-glucuronide [endoplasmic reticulum] ⇌ 1'-OH-midazolam-glucuronide [cytoplasm] | several | - | - | 25345908
3OHACMPtev: efflux of 3-OH-acetaminophen into hepatic vein | 3-hydroxy-acetaminophen [cytoplasm] + ATP(4-) [cytoplasm] + H2O [cytoplasm] → 3-hydroxy-acetaminophen [extracellular space] + ADP(3-) [cytoplasm] + H+ [cytoplasm] + phosphate [cytoplasm] | several | - | - | 1026559, 11215692, 25345908
56EPPVShc: oxidation of 3-alpha-iso-pravastatin to 5,6-epoxy-3-alpha-iso-pravastatin in hepatocytes | 2 3-alpha-iso-pravastatin + H+ + NADPH(4-) + 3 dioxygen → 2 5,6-epoxy-3-alpha-iso-pravastatin + 2 H2O + NADP(3-) | endoplasmic reticulum | 1.14.13.- | CYP3A4 | 11192474, 1680649, 25345908, 9804052, 9929499
56EPPVSitr | 5,6-epoxy-3-alpha-iso-pravastatin [endoplasmic reticulum] ⇌ 5,6-epoxy-3-alpha-iso-pravastatin [cytoplasm] | several | - | - | 25345908
56EPPVSteb: efflux of 5,6-epoxy-3-alpha-iso-pravastatin into bile | 5,6-epoxy-3-alpha-iso-pravastatin [cytoplasm] + ATP(4-) [cytoplasm] + H2O [cytoplasm] → 5,6-epoxy-3-alpha-iso-pravastatin [extracellular space] + ADP(3-) [cytoplasm] + H+ [cytoplasm] + phosphate [cytoplasm] | several | - | ABCB11 or ABCC2 or ABCG2 | 16714062, 17177112, 25345908
56EPPVStev: exit of 5,6-epoxy-3-alpha-iso-pravastatin into hepatic vein | 5,6-epoxy-3-alpha-iso-pravastatin [cytoplasm] ⇌ 5,6-epoxy-3-alpha-iso-pravastatin [extracellular space] | several | - | - | 11192473, 16714062, 1680649, 18563955, 25345908, 9804052
5OHFVSGLUtev: exit of 5-hydroxy-fluvastatin-glucuronide into hepatic vein for excretion in urine | 5-hydroxy-fluvastatin-glucuronide [cytoplasm] ⇌ 5-hydroxy-fluvastatin-glucuronide [extracellular space] | several | - | - | 11368292, 25345908, 8104114
6CSMVACIDhep: conversion of 6''-beta-carboxy simvastatin lactone to acid form | 6'-beta-carboxy-simvastatin-lactone form + H2O → 6'-beta-carboxy-simvastatin-acid form + H+ | cytoplasm | 3.1.1.2 | PON3 | 1976071, 25345908, 9321523
6CSMVACIDteb: efflux of 6''-beta-carboxy-simvastatin-acid form into bile | 6'-beta-carboxy-simvastatin-acid form [cytoplasm] + ATP(4-) [cytoplasm] + H2O [cytoplasm] → 6'-beta-carboxy-simvastatin-acid form [extracellular space] + ADP(3-) [cytoplasm] + H+ [cytoplasm] + phosphate [cytoplasm] | several | - | - | 15497697, 16321621, 19482594, 25345908
6HLVSTthep: uptake of 6''-beta-hydroxy-lovastatin by hepatocytes | 6'-beta-hydroxy-lovastatin lactone form [extracellular space] ⇌ 6'-beta-hydroxy-lovastatin lactone form [cytoplasm] | several | - | - | 16714062, 19785645, 25345908
6HLVSTAChep: conversion of lactone form of 6''-beta-hydroxy-lovastatin to acid form | 6'-beta-hydroxy-lovastatin lactone form + H2O → 6'-beta-hydroxy-lovastatin-acid form + H+ | cytoplasm | 3.1.1.2 | PON3 | 25345908, 7905377
ISOLVSTAChep: acid catalyzed rearrangement of 6''-beta-hydroxy-lovastatin-acid form | 6'-beta-hydroxy-lovastatin-acid form → 3'-hydroxy-iso-delta-4',5'-hydroxy acid form of lovastatin | cytoplasm | - | - | 25345908, 7905377
ISOLVSTtbc: release of 3''-hydroxy-iso-delta-4'',5''-hydroxy acid form of lovastatin into bile | ATP(4-) [cytoplasm] + H2O [cytoplasm] + 3'-hydroxy-iso-delta-4',5'-hydroxy acid form of lovastatin [cytoplasm] → ADP(3-) [cytoplasm] + H+ [cytoplasm] + 3'-hydroxy-iso-delta-4',5'-hydroxy acid form of lovastatin [extracellular space] + phosphate [cytoplasm] | several | - | ABCB1 | 25345908
6HLVSTACIDitr | 6'-beta-hydroxy-lovastatin-acid form [endoplasmic reticulum] ⇌ 6'-beta-hydroxy-lovastatin-acid form [cytoplasm] | several | - | - | 25345908
6HLVSTitr | 6'-beta-hydroxy-lovastatin lactone form [endoplasmic reticulum] ⇌ 6'-beta-hydroxy-lovastatin lactone form [cytoplasm] | several | - | - | 25345908
6HMSMVACIDhep: conversion of 6''-beta-hydroxy-methyl simvastatin lactone to acid form | 6'-beta-hydroxy-methyl-simvastatin-lactone form + H2O → 6'-beta-hydroxy-methyl-simvastatin-acid form + H+ | cytoplasm | 3.1.1.2 | PON3 | 1976071, 25345908, 9321523
6HMSMVACIDteb: efflux of 6''-beta-hydroxy-methyl-simvastatin-acid into bile | 6'-beta-hydroxy-methyl-simvastatin-acid form [cytoplasm] + ATP(4-) [cytoplasm] + H2O [cytoplasm] → 6'-beta-hydroxy-methyl-simvastatin-acid form [extracellular space] + ADP(3-) [cytoplasm] + H+ [cytoplasm] + phosphate [cytoplasm] | several | - | - | 15497697, 16321621, 19482594, 25345908
6MELVSTthep: uptake of 6''-exomethylene-lovastatin by hepatocytes | 6'-exomethylene-lovastatin lactone form [extracellular space] ⇌ 6'-exomethylene-lovastatin lactone form [cytoplasm] | several | - | - | 16714062, 19785645, 25345908
6MELACAChep: conversion of lactone form of 6''-exomethylene-lovastatin to acid form | 6'-exomethylene-lovastatin lactone form + H2O → 6'-exomethylene-lovastatin-acid form + H+ | cytoplasm | 3.1.1.2 | PON3 | 1929403, 15772423, 25345908, 9929499
6MELVACtbc: release of 6''-exomethylene-lovastatin-acid form into bile | 6'-exomethylene-lovastatin-acid form [cytoplasm] + ATP(4-) [cytoplasm] + H2O [cytoplasm] → 6'-exomethylene-lovastatin-acid form [extracellular space] + ADP(3-) [cytoplasm] + H+ [cytoplasm] + phosphate [cytoplasm] | several | - | ABCB1 | 25345908
6MELVACIDitr | 6'-exomethylene-lovastatin-acid form [endoplasmic reticulum] ⇌ 6'-exomethylene-lovastatin-acid form [cytoplasm] | several | - | - | 25345908
6MELVSTitr | 6'-exomethylene-lovastatin lactone form [endoplasmic reticulum] ⇌ 6'-exomethylene-lovastatin lactone form [cytoplasm] | several | - | - | 25345908
6OHFVSGLUtev: exit of 6-hydroxy-fluvastatin-glucuronide into hepatic vein for excretion in urine | 6-hydroxy-fluvastatin-glucuronide [cytoplasm] ⇌ 6-hydroxy-fluvastatin-glucuronide [extracellular space] | several | - | - | 11368292, 25345908, 8104114
6OHFVSteb: efflux of 6-hydroxy-fluvastatin into bile for excretion into faeces | 6-hydroxy-fluvastatin [cytoplasm] + ATP(4-) [cytoplasm] + H2O [cytoplasm] → 6-hydroxy-fluvastatin [extracellular space] + ADP(3-) [cytoplasm] + H+ [cytoplasm] + phosphate [cytoplasm] | several | - | - | 11368292, 16026004, 16046661, 25345908
7HPVShc: oxidation of 3-alpha-iso-pravastatin to 7-hydroxy-3-alpha-iso-pravastatin in hepatocytes | 2 3-alpha-iso-pravastatin + H+ + NADPH(4-) + 3 dioxygen → 2 7-hydroxy-3-alpha-iso-pravastatin + 2 H2O + NADP(3-) | endoplasmic reticulum | 1.14.13.- | CYP3A4 | 11192474, 1680649, 25345908, 9804052, 9929499
7HPVSitr | 7-hydroxy-3-alpha-iso-pravastatin [endoplasmic reticulum] ⇌ 7-hydroxy-3-alpha-iso-pravastatin [cytoplasm] | several | - | - | 25345908
7HPVSteb: efflux of 7-hydroxy-3-alpha-iso-pravastatin into bile | 7-hydroxy-3-alpha-iso-pravastatin [cytoplasm] + ATP(4-) [cytoplasm] + H2O [cytoplasm] → 7-hydroxy-3-alpha-iso-pravastatin [extracellular space] + ADP(3-) [cytoplasm] + H+ [cytoplasm] + phosphate [cytoplasm] | several | - | ABCB11 or ABCC2 or ABCG2 | 16714062, 17177112, 25345908
7HPVStev: exit of 7-hydroxy-3-alpha-iso-pravastatin into hepatic vein | 7-hydroxy-3-alpha-iso-pravastatin [cytoplasm] ⇌ 7-hydroxy-3-alpha-iso-pravastatin [extracellular space] | several | - | - | 11192473, 16714062, 1680649, 18563955, 25345908, 9804052
ALLOP2tu: uptake of allopurinol by the enterocytes | allopurinol [extracellular space] + H+ [extracellular space] → allopurinol [cytoplasm] + H+ [cytoplasm] | several | - | SLC28A3 | 17655371, 25345908
ALLOPOXDhep: oxidation of allopurinol to oxypurinol in hepatocytes | allopurinol + H2O + dioxygen → hydrogen peroxide + oxypurinol | cytoplasm | 1.17.3.2, 1.2.3.1 | XDH or AOX1 | 17655371, 25345908
OXYPthc: uptake of oxypurinol by hepatocytes | oxypurinol [extracellular space] ⇌ oxypurinol [cytoplasm] | several | - | SLC22A7 | 17655371, 25345908
OXYPtepv: release of oxypurinol into portal blood | H+ [cytoplasm] + oxypurinol [cytoplasm] ⇌ H+ [extracellular space] + oxypurinol [extracellular space] | several | - | - | 17655371, 25345908
ALLOPtepvb: uptake of allopurinol by the hepatocytes | allopurinol [extracellular space] ⇌ allopurinol [cytoplasm] | several | - | SLC22A7 | 17655371, 25345908
ALLOP1tu: uptake of allopurinol by the enterocytes | allopurinol [extracellular space] + sodium(1+) [extracellular space] → allopurinol [cytoplasm] + sodium(1+) [cytoplasm] | several | - | SLC28A1 or SLC28A2 or SLC28A3 | 14625347, 17722647, 25345908
AM1ACCStev: efflux of AM1Ac-cyclosporine into hepatic vein | AM1Ac (cyclosporine) [cytoplasm] ⇌ AM1Ac (cyclosporine) [extracellular space] | several | - | - | 9626758, 1788988, 25345908, 3276417, 8361996, 8595701
AM1CGLCteb: efflux of AM1c-glucuronide into bile | AM1c-glucuronide (cyclosporine) [cytoplasm] + ATP(4-) [cytoplasm] + H2O [cytoplasm] → ADP(3-) [cytoplasm] + AM1c-glucuronide (cyclosporine) [extracellular space] + H+ [cytoplasm] + phosphate [cytoplasm] | several | - | - | 9626758, 1788988, 25345908, 3276417, 8361996, 8595701
CARBIBUP_SGLUthv: release of S-carboxy ibuprofen glucuronide into hepatic vein | S-carboxy ibuprofen glucuronide [cytoplasm] ⇌ S-carboxy ibuprofen glucuronide [extracellular space] | several | - | - | 25345908, 9515184
CARIBUP_Rthv: release of R-carboxy ibuprofen into hepatic vein | R-carboxy ibuprofen [cytoplasm] ⇌ R-carboxy ibuprofen [extracellular space] | several | - | - | 25345908, 9515184
CARIBUP_Sthv: release of S-carboxy ibuprofen into hepatic vein | S-carboxy ibuprofen [cytoplasm] ⇌ S-carboxy ibuprofen [extracellular space] | several | - | - | 25345908, 9515184
DEOXFVStev: exit of deoxy-fluvastatin-dinor into hepatic vein for excretion in urine | deoxy-fluvastatin-dinor [cytoplasm] ⇌ deoxy-fluvastatin-dinor [extracellular space] | several | - | - | 11368292, 25345908, 8104114
DESFVSteb: efflux of N-desisopropyl-fluvastatin into bile for excretion into faeces | ATP(4-) [cytoplasm] + N-desisopropyl-fluvastatin [cytoplasm] + H2O [cytoplasm] → ADP(3-) [cytoplasm] + N-desisopropyl-fluvastatin [extracellular space] + H+ [cytoplasm] + phosphate [cytoplasm] | several | - | - | 11368292, 16026004, 16046661, 25345908
EPOXTACteb: efflux of 31-O-Desmethyl,19-Hydroxy,37, 39-Epoxy-tacrolimus into bile | ATP(4-) [cytoplasm] + 31-O-Desmethyl,19-Hydroxy,37, 39-Epoxy-tacrolimus [cytoplasm] + H2O [cytoplasm] → ADP(3-) [cytoplasm] + 31-O-Desmethyl,19-Hydroxy,37, 39-Epoxy-tacrolimus [extracellular space] + H+ [cytoplasm] + phosphate [cytoplasm] | several | - | - | 10348790, 12190331, 17965516, 25345908, 7534100
EPOXTACtev: exit of 31-O-Desmethyl,19-Hydroxy,37, 39-Epoxy-tacrolimus into hepatic vein | 31-O-Desmethyl,19-Hydroxy,37, 39-Epoxy-tacrolimus [cytoplasm] → 31-O-Desmethyl,19-Hydroxy,37, 39-Epoxy-tacrolimus [extracellular space] | several | - | - | 10348790, 12190331, 17965516, 25345908, 7534100
FVSTETGLUtev: exit of des-isopropyl-dihydro-fluvastatin-tetranor-glucuronide into hepatic vein for excretion in urine | des-isopropyl-dihydro-fluvastatin-tetranor-glucuronide [cytoplasm] ⇌ des-isopropyl-dihydro-fluvastatin-tetranor-glucuronide [extracellular space] | several | - | - | 11368292, 25345908, 8104114
FVSTETtev: exit of des-isopropyl-dihydro-fluvastatin-tetranor into hepatic vein for excretion in urine | des-isopropyl-dihydro-fluvastatin-tetranor [cytoplasm] ⇌ des-isopropyl-dihydro-fluvastatin-tetranor [extracellular space] | several | - | - | 11368292, 25345908, 8104114
GLC3MEACPtev: efflux of glucuronide-conjugate of 3-methoxy-acetaminophen into hepatic vein | ATP(4-) [cytoplasm] + glucuronide-conjugate of 3-methoxy-acetaminophen [cytoplasm] + H2O [cytoplasm] → ADP(3-) [cytoplasm] + glucuronide-conjugate of 3-methoxy-acetaminophen [extracellular space] + H+ [cytoplasm] + phosphate [cytoplasm] | several | - | - | 1026559, 11215692, 25345908
GTACMPhr: glucuronidation of thiomethyl-acetaminophen conjugate in hepatocytes | thiomethyl-conjugate-acetaminophen + UDP-alpha-D-glucuronate(3-) → glucuronide-thiomethyl-acetaminophen conjugate + H+ + UDP(3-) | endoplasmic reticulum | - | - | 1026559, 25345908
GTACMPitr | glucuronide-thiomethyl-acetaminophen conjugate [cytoplasm] ⇌ glucuronide-thiomethyl-acetaminophen conjugate [endoplasmic reticulum] | several | - | - | 25345908
GTACMPtev: efflux of glucuronide-thiomethyl-acetaminophen conjugate into hepatic vein | ATP(4-) [cytoplasm] + glucuronide-thiomethyl-acetaminophen conjugate [cytoplasm] + H2O [cytoplasm] → ADP(3-) [cytoplasm] + glucuronide-thiomethyl-acetaminophen conjugate [extracellular space] + H+ [cytoplasm] + phosphate [cytoplasm] | several | - | - | 1026559, 11215692, 25345908
LSTN1GLUCtev: efflux of Losartan-N1-glucuronide into hepatic vein | Losartan-N1-glucuronide [cytoplasm] ⇌ Losartan-N1-glucuronide [extracellular space] | several | - | - | 1352222, 16029066, 25345908, 9518174, 9918907
LSTNM1tev: efflux of Losartan-M1 into hepatic vein | Losartan-M1 [cytoplasm] ⇌ Losartan-M1 [extracellular space] | several | - | - | 1352222, 16029066, 25345908, 9518174, 9918907
LSTNM2tev: efflux of Losartan-M2 into hepatic vein | Losartan-M2 [cytoplasm] ⇌ Losartan-M2 [extracellular space] | several | - | - | 1352222, 16029066, 25345908, 9518174, 9918907
LSTNM4tev: efflux of Losartan-M4 (glucuronide derivative) into hepatic vein | Losartan-M4 (glucuronide derivative) [cytoplasm] ⇌ Losartan-M4 (glucuronide derivative) [extracellular space] | several | - | - | 1352222, 16029066, 25345908, 9518174, 9918907
LSTNM5tev: efflux of Losartan-M5 into hepatic vein | Losartan-M5 [cytoplasm] ⇌ Losartan-M5 [extracellular space] | several | - | - | 1352222, 16029066, 25345908, 9518174, 9918907
NDERSVteb: efflux of N-desmethyl-rosuvastatin into bile | ATP(4-) [cytoplasm] + H2O [cytoplasm] + N-desmethyl-rosuvastatin [cytoplasm] → ADP(3-) [cytoplasm] + H+ [cytoplasm] + N-desmethyl-rosuvastatin [extracellular space] + phosphate [cytoplasm] | several | - | ABCG2 | 25345908
NFDLACtep: exit of lactone form of nifedipine into portal vein | lactone form of nifedipine [cytoplasm] ⇌ lactone form of nifedipine [extracellular space] | several | - | - | 25345908, 3203042
PTVSTM3eb: efflux of pitavastatin-M3 into bile | ATP(4-) [cytoplasm] + H2O [cytoplasm] + pitavastatin-M3 [cytoplasm] → ADP(3-) [cytoplasm] + H+ [cytoplasm] + phosphate [cytoplasm] + pitavastatin-M3 [extracellular space] | several | - | ABCG2 | 25345908
RSVLACteb: efflux of rosuvastatin-5S-lactone into bile | ATP(4-) [cytoplasm] + H2O [cytoplasm] + rosuvastatin-5S-lactone [cytoplasm] → ADP(3-) [cytoplasm] + H+ [cytoplasm] + phosphate [cytoplasm] + rosuvastatin-5S-lactone [extracellular space] | several | - | ABCG2 | 25345908
RSVSPONhc: conversion of lactone to open acid form of rosuvastatin | 2 H2O + rosuvastatin-5S-lactone → 2 H+ + rosuvastatin | cytoplasm | 3.1.1.81 | PON3 | 11256847, 11950779, 14693307, 15801541, 22108655, 25345908
TAURIBUP_Sthv: release of taurine conjugate of S-ibuprofen into hepatic vein | taurine conjugate of S-ibuprofen [cytoplasm] ⇌ taurine conjugate of S-ibuprofen [extracellular space] | several | - | - | 25345908, 9515184
THSACMPhr: formation of thiomethyl-sulphoxide-conjugate of acetaminophen in hepatocytes | H+ + NADPH(4-) + dioxygen + thiomethyl-conjugate-acetaminophen → H2O + NADP(3-) + thiomethyl-sulphoxide-conjugate-acetaminophen | endoplasmic reticulum | - | - | 11215692, 25345908
TSACMGLUChr: glucuronidation of thiomethyl-sulphoxide-conjugate of acetaminophen in hepatocytes | thiomethyl-sulphoxide-conjugate-acetaminophen + UDP-alpha-D-glucuronate(3-) → H+ + thiomethyl-sulphoxide-acetaminophen-glucuronide + UDP(3-) | endoplasmic reticulum | - | - | 1026559, 25345908
TSACMGLUCitr | thiomethyl-sulphoxide-acetaminophen-glucuronide [cytoplasm] ⇌ thiomethyl-sulphoxide-acetaminophen-glucuronide [endoplasmic reticulum] | several | - | - | 25345908
THSACMPitr | thiomethyl-sulphoxide-conjugate-acetaminophen [endoplasmic reticulum] ⇌ thiomethyl-sulphoxide-conjugate-acetaminophen [cytoplasm] | several | - | - | 25345908
TSACMSULhc: sulphation of thiomethyl-sulphoxide-conjugate of acetaminophen in hepatocytes | 3'-phosphonato-5'-adenylyl sulfate(4-) + thiomethyl-sulphoxide-conjugate-acetaminophen → H+ + adenosine 3',5'-bismonophosphate(4-) + thiomethyl-sulphoxide-acetaminophen-sulphate | cytoplasm | - | - | 1026559, 25345908
TSACMSULtev: efflux of thiomethyl-sulphoxide-acetaminophen-sulphate into hepatic vein | ATP(4-) [cytoplasm] + H2O [cytoplasm] + thiomethyl-sulphoxide-acetaminophen-sulphate [cytoplasm] → ADP(3-) [cytoplasm] + H+ [cytoplasm] + phosphate [cytoplasm] + thiomethyl-sulphoxide-acetaminophen-sulphate [extracellular space] | several | - | - | 1026559, 11215692, 25345908
TSACGLUCtev: efflux of thiomethyl-sulphoxide-acetaminophen-glucuronide into hepatic vein | ATP(4-) [cytoplasm] + H2O [cytoplasm] + thiomethyl-sulphoxide-acetaminophen-glucuronide [cytoplasm] → ADP(3-) [cytoplasm] + H+ [cytoplasm] + phosphate [cytoplasm] + thiomethyl-sulphoxide-acetaminophen-glucuronide [extracellular space] | several | - | - | 1026559, 11215692, 25345908
1HIBUPGLUitr | 1-hydroxy S-ibuprofen-glucuronide [endoplasmic reticulum] ⇌ 1-hydroxy S-ibuprofen-glucuronide [cytoplasm] | several | - | - | 25345908
1HIBUPGLUC_Sthv: release of 1-hydroxy S-ibuprofen-glucuronide into hepatic vein | 1-hydroxy S-ibuprofen-glucuronide [cytoplasm] ⇌ 1-hydroxy S-ibuprofen-glucuronide [extracellular space] | several | - | - | 25345908, 9515184
2HIBUPGLUC_Sitr: 2HIBUPGLUC Sitr | 2-hydroxy S-ibuprofen-glucuronide [endoplasmic reticulum] ⇌ 2-hydroxy S-ibuprofen-glucuronide [cytoplasm] | several | - | - | 25345908
2HIBUPGLUC_Sthv: release of 2-hydroxy S-ibuprofen-glucuronide into hepatic vein | 2-hydroxy S-ibuprofen-glucuronide [cytoplasm] ⇌ 2-hydroxy S-ibuprofen-glucuronide [extracellular space] | several | - | - | 25345908, 9515184
3HIBUPGLUC_Sitr: 3HIBUPGLUC Sitr | 3-hydroxy S-ibuprofen-glucuronide [endoplasmic reticulum] ⇌ 3-hydroxy S-ibuprofen-glucuronide [cytoplasm] | several | - | - | 25345908
3HIBUPGLUC_Sthv: release of 3-hydroxy S-ibuprofen-glucuronide into hepatic vein | 3-hydroxy S-ibuprofen-glucuronide [cytoplasm] ⇌ 3-hydroxy S-ibuprofen-glucuronide [extracellular space] | several | - | - | 25345908, 9515184
3OHACMPitr | 3-hydroxy-acetaminophen [cytoplasm] ⇌ 3-hydroxy-acetaminophen [endoplasmic reticulum] | several | - | - | 25345908
AM1ACCSitr | AM1Ac (cyclosporine) [cytoplasm] ⇌ AM1Ac (cyclosporine) [endoplasmic reticulum] | several | - | - | 25345908
AM1CGLCitr | AM1c-glucuronide (cyclosporine) [cytoplasm] ⇌ AM1c-glucuronide (cyclosporine) [endoplasmic reticulum] | several | - | - | 25345908
CARIBUP_Sitr: CARIBUP Sitr | S-carboxy ibuprofen [cytoplasm] ⇌ S-carboxy ibuprofen [endoplasmic reticulum] | several | - | - | 25345908
CARIBUP_SGLUhep: glucuronidation of S-carboxy ibuprofen | S-carboxy ibuprofen + UDP-alpha-D-glucuronate(3-) → S-carboxy ibuprofen glucuronide + UDP(3-) | endoplasmic reticulum | 2.4.1.17 | UGT1A3 or UGT1A9 or UGT2B7 | 25345908, 9515184
CARIBUPGLU_Sitr: CARIBUPGLU Sitr | S-carboxy ibuprofen glucuronide [cytoplasm] ⇌ S-carboxy ibuprofen glucuronide [endoplasmic reticulum] | several | - | - | 25345908
DSPVSitr | desacyl dehydro-pravastatin [endoplasmic reticulum] ⇌ desacyl dehydro-pravastatin [cytoplasm] | several | - | - | 25345908
DSPVSteb: efflux of desacyl dehydro-pravastatin into bile | ATP(4-) [cytoplasm] + desacyl dehydro-pravastatin [cytoplasm] + H2O [cytoplasm] → ADP(3-) [cytoplasm] + desacyl dehydro-pravastatin [extracellular space] + H+ [cytoplasm] + phosphate [cytoplasm] | several | - | ABCB11 or ABCC2 or ABCG2 | 16714062, 17177112, 25345908
DSPVStev: exit of desacyl dehydro-pravastatin into hepatic vein | desacyl dehydro-pravastatin [cytoplasm] ⇌ desacyl dehydro-pravastatin [extracellular space] | several | - | - | 11192473, 16714062, 1680649, 18563955, 25345908, 9804052
FVSTETitr | des-isopropyl-dihydro-fluvastatin-tetranor [cytoplasm] ⇌ des-isopropyl-dihydro-fluvastatin-tetranor [endoplasmic reticulum] | several | - | - | 25345908
FVSTETGLUhc: glucuronidation of des-isopropyl-dihydro-fluvastatin-tetranor | des-isopropyl-dihydro-fluvastatin-tetranor + UDP-alpha-D-glucuronate(3-) → des-isopropyl-dihydro-fluvastatin-tetranor-glucuronide + H+ + UDP(3-) | endoplasmic reticulum | - | - | 25345908, 8104114
FVSTETGLUitr | des-isopropyl-dihydro-fluvastatin-tetranor-glucuronide [cytoplasm] ⇌ des-isopropyl-dihydro-fluvastatin-tetranor-glucuronide [endoplasmic reticulum] | several | - | - | 25345908
IBUPGLUCitr | ibuprofen acyl glucuronide [endoplasmic reticulum] ⇌ ibuprofen acyl glucuronide [cytoplasm] | several | - | - | 25345908
IBUPGLUCtchep: uptake of ibuprofen acyl glucuronide into hepatocytes | ibuprofen acyl glucuronide [extracellular space] ⇌ ibuprofen acyl glucuronide [cytoplasm] | several | - | - | 25345908
IBUPGLUCtpvb: release of iboprofen acyl glucuronides into the portal blood | ATP(4-) [cytoplasm] + H2O [cytoplasm] + ibuprofen acyl glucuronide [cytoplasm] → ADP(3-) [cytoplasm] + H+ [cytoplasm] + ibuprofen acyl glucuronide [extracellular space] + phosphate [cytoplasm] | several | - | - | 19889793, 25345908
PROFVSCOAitx | des-isoproylpropionic-acid-fluvastatin-CoA [peroxisome] ⇌ des-isoproylpropionic-acid-fluvastatin-CoA [cytoplasm] | several | - | - | 25345908
TMACMPitr | thiomethyl-conjugate-acetaminophen [endoplasmic reticulum] ⇌ thiomethyl-conjugate-acetaminophen [cytoplasm] | several | - | - | 25345908
STACMPhc: sulphation of thiomethyl-acetaminophen conjugate in hepatocytes | 3'-phosphonato-5'-adenylyl sulfate(4-) + thiomethyl-conjugate-acetaminophen → H+ + adenosine 3',5'-bismonophosphate(4-) + sulphate-conjugate of thiomethyl-acetaminophen | cytoplasm | - | - | 1026559, 25345908
STACMPtev: efflux of sulphate-thiomethyl-acetaminophen conjugate into hepatic vein | ATP(4-) [cytoplasm] + H2O [cytoplasm] + sulphate-conjugate of thiomethyl-acetaminophen [cytoplasm] → ADP(3-) [cytoplasm] + H+ [cytoplasm] + phosphate [cytoplasm] + sulphate-conjugate of thiomethyl-acetaminophen [extracellular space] | several | - | - | 1026559, 11215692, 25345908
H2O2itr | hydrogen peroxide [endoplasmic reticulum] ⇌ hydrogen peroxide [cytoplasm] | several | - | - | 25345908
PAPSitr | 3'-phosphonato-5'-adenylyl sulfate(4-) [endoplasmic reticulum] ⇌ 3'-phosphonato-5'-adenylyl sulfate(4-) [cytoplasm] | several | - | - | 25345908
ACMPShc: sulphation of acetaminophen in hepatocytes | acetaminophen/paracetamol + 3'-phosphonato-5'-adenylyl sulfate(4-) → H+ + adenosine 3',5'-bismonophosphate(4-) + sulphate-conjugate-acetaminophen | cytoplasm | 2.8.2.1 | SULT1A1 | 11215692, 11535246, 2088871, 25345908, 9194521
SULPACMPtev: efflux of acetaminophen-sulphate into hepatic vein | ATP(4-) [cytoplasm] + H2O [cytoplasm] + sulphate-conjugate-acetaminophen [cytoplasm] → ADP(3-) [cytoplasm] + H+ [cytoplasm] + phosphate [cytoplasm] + sulphate-conjugate-acetaminophen [extracellular space] | several | - | ABCC3 or ABCC4 | 17640958, 25345908
CSASULPhc: conjugation of cyclosporine with sulphate for excretion in hepatocytes | cyclosporine + 3'-phosphonato-5'-adenylyl sulfate(4-) → cyclosporine-sulphate + H+ + adenosine 3',5'-bismonophosphate(4-) | cytoplasm | - | - | 25345908, 8361996
CSASULPteb: efflux of cyclosporine-sulphate into bile | ATP(4-) [cytoplasm] + cyclosporine-sulphate [cytoplasm] + H2O [cytoplasm] → ADP(3-) [cytoplasm] + cyclosporine-sulphate [extracellular space] + H+ [cytoplasm] + phosphate [cytoplasm] | several | - | - | 9626758, 1788988, 25345908, 3276417, 8361996, 8595701
CSASULPtev: efflux of cyclosporine-sulphate into hepatic vein | cyclosporine-sulphate [cytoplasm] ⇌ cyclosporine-sulphate [extracellular space] | several | - | - | 9626758, 1788988, 25345908, 3276417, 8361996, 8595701
HXt: hexanoate transport via diffusion | hexanoate [extracellular space] ⇌ hexanoate [cytoplasm] | several | - | - | -
C60CRNt: C160 transport into the mitochondria | O-hexanoylcarnitine [cytoplasm] → O-hexanoylcarnitine [mitochondrion] | several | - | SLC25A20 | -
C100CRNt: C160 transport into the mitochondria | O-decanoylcarnitine [cytoplasm] → O-decanoylcarnitine [mitochondrion] | several | - | SLC25A20 | -
C120CRNt: transport into the mitochondria (carnitine) | O-lauroyl-L-carnitine [cytoplasm] → O-lauroyl-L-carnitine [mitochondrion] | several | - | SLC25A20 | -
r1164: EC:2.3.1.26 | cholesterol + palmitoyl-CoA(4-) → coenzyme A(4-) + cholesteryl palmitate | endoplasmic reticulum | 2.3.1.26 | SOAT1 or SOAT2 | 2760547, 7822296, 9242919
r1172: EC:3.1.1.13 | H2O + cholesteryl palmitate → H+ + cholesterol + palmitate | endoplasmic reticulum | 3.1.1.13 | CEL or LIPA | 11230747, 8112342
r1165: EC:2.3.1.26 | cholesterol + (E)-hexadec-2-enoyl-CoA(4-) → coenzyme A(4-) + Cholesterol-ester-palmn | endoplasmic reticulum | 2.3.1.26 | SOAT1 or SOAT2 | 2760547, 7822296, 9242919
r1174: EC:3.1.1.13 | H2O + Cholesterol-ester-palmn → H+ + cholesterol + palmitoleate | endoplasmic reticulum | 3.1.1.13 | CEL or LIPA | 11230747, 8112342
r1166: EC:2.3.1.26 | cholesterol + stearoyl-CoA(4-) → coenzyme A(4-) + cholesteryl stearate | endoplasmic reticulum | 2.3.1.26 | SOAT1 or SOAT2 | 2760547, 7822296, 9242919
r1175: EC:3.1.1.13 | H2O + cholesteryl stearate → cholesterol + stearate + H+ | endoplasmic reticulum | 3.1.1.13 | CEL or LIPA | 11230747, 8112342
r1167: EC:2.3.1.26 | cholesterol + oleoyl-CoA(4-) → coenzyme A(4-) + cholesteryl oleate | endoplasmic reticulum | 2.3.1.26 | SOAT1 or SOAT2 | 2760547, 7822296, 9242919
r1177: EC:3.1.1.13 | H2O + cholesteryl oleate → H+ + cholesterol + oleate | endoplasmic reticulum | 3.1.1.13 | CEL or LIPA | 11230747, 8112342
r1168: EC:2.3.1.26 | cholesterol + linoleoyl-CoA → coenzyme A(4-) + cholesteryl linoleate | endoplasmic reticulum | 2.3.1.26 | SOAT1 or SOAT2 | 2760547, 7822296, 9242919
r1179: EC:3.1.1.13 | H2O + cholesteryl linoleate → H+ + cholesterol + linoleate | endoplasmic reticulum | 3.1.1.13 | CEL or LIPA | 11230747, 8112342
r1169: EC:2.3.1.26 | cholesterol + gamma-linolenoyl-CoA(4-) → coenzyme A(4-) + Cholesterol-ester-ala | endoplasmic reticulum | 2.3.1.26 | SOAT1 or SOAT2 | 2760547, 7822296, 9242919
r1181: EC:3.1.1.13 | H2O + Cholesterol-ester-ala → H+ + cholesterol + alpha-linolenate | endoplasmic reticulum | 3.1.1.13 | CEL or LIPA | 11230747, 8112342
r1170: EC:2.3.1.26 | cholesterol + gamma-linolenoyl-CoA(4-) → coenzyme A(4-) + Cholesterol-ester-gla | endoplasmic reticulum | 2.3.1.26 | SOAT1 or SOAT2 | 2760547, 7822296, 9242919
r1182: EC:3.1.1.13 | H2O + Cholesterol-ester-gla → H+ + cholesterol + gamma-linolenate | endoplasmic reticulum | 3.1.1.13 | CEL or LIPA | 11230747, 8112342
r1171: EC:2.3.1.26 | cholesterol + arachidonoyl-CoA(4-) → coenzyme A(4-) + Cholesterol-ester-arach | endoplasmic reticulum | 2.3.1.26 | SOAT1 or SOAT2 | 2760547, 7822296, 9242919